Caption: MKP, mitogen-activated protein kinase phosphatase; TAB1, TAK1-binding protein 1; Tyr, tyrosine.
Paper: An overview of mammalian p38 mitogen-activated protein kinases, central regulators of cell stress and receptor signaling. Jiahuai Han, et al. F1000Res. 2020;9:F1000 Faculty Rev-653. PMC7324945, F1
Pathway figure: Diagram of the p38 pathway
